A KEGG ortholog group

## Reactions catalysed
- Paromomycin II + 2-Oxoglutarate <=> 6'''-Deamino-6'''-oxoparomomycin II + L-Glutamate (R11285)

## Pathways
- Neomycin, kanamycin and gentamicin biosynthesis (map00524)
- Biosynthesis of secondary metabolites (map01110)

The ortholog described above: paromomycin transaminase
KEGG ortholog K20585
Symbol: livB, parB
EC: 2.6.1.-

## Cross-references
- COG: COG0001

## References
- Clausnitzer D et al. The oxidoreductases LivQ and NeoQ are responsible for the different 6'-modifications in the aminoglycosides lividomycin and neomycin. J Appl Microbiol 111:642-51 (2011) doi:10.1111/j.1365-2672.2011.05082.x
